Candidate Homo sapiens genes, from OCR of the figure and alias matching: GNAL, GNAS, SLC1A2, WDTC1

Caption: Glutamate production and nitrogen assimilation in S. cerevisiae. The figure was adapted from Fig. 1 []. GDH1 glutamate dehydrogenase 1, GDH3 glutamate dehydrogenase 3, PUT1 proline oxidase, PUT2 Δ1-pyrroline-5-carboxylate dehydrogenase, GLN1 glutamine synthetase (GS), GLT1 NAD(+)-dependent glutamate synthase (GOGAT), TCA tricarboxylic acid cycle
Paper: The pleiotropic effects of the glutamate dehydrogenase (GDH) pathway in Saccharomyces cerevisiae. P. Mara, et al. Microb Cell Fact. 2018;17:170. PMC6211499, F1
Pathway figure: Glutamate production and nitrogen assimilation in S
